Pathway figure: Lung adenocarcinoma treatment and emerging therapeutic potential of targeting macrophages
Paper: Macrophage Origin, Metabolic Reprogramming and IL-1β Signaling: Promises and Pitfalls in Lung Cancer. Emma Guilbaud, et al. Cancers (Basel). 2019 Mar;11(3):298. PMC6468621, F3
Possible Homo sapiens genes, matched automatically to the figure's text: CXCL12, CCL2, MARCO, TAM

Caption: Lung adenocarcinoma treatment and emerging therapeutic potential of targeting macrophages. Diagnosis of lung adenocarcinoma patient requires at first magnetic resonance imaging (MRI) or positron-emission tomography scan (PET-scan). Tumor biopsies were also performed to further characterize the histology of the tumor and to determine the cancer cell’s origin, the disease progression, and the expression of PD-L1 among other features. Oncogenic mutations driving lung adenocarcinomas were screened, of which V-KI-ras2 Kirsten rat sarcoma viral oncogene homolog (KRAS) and epidermal growth factor receptor (EGFR) mutations were the most frequent. These different diagnoses allow personalized treatment options with targeted oncogenic pathway inhibitors and/or chemotherapy. Immunotherapy is highly patient-dependent since the treatment with a checkpoint inhibitor that targets the PD-1/PD-L1 pathway requires tumors expressing levels of PD-L1 higher than 50%. These therapies are generally not exclusive and different strategies are employed for a better healing without remission. Novel potential therapies are aimed at targeting tumor-associated macrophages (TAMs). Whether or not IL-1β inhibitory antibody (Canakinumab) targets macrophages, its use on patients with C-reactive protein (CRP) levels higher than 2 mg/L reduced the rate of lung cancer. Composition of the tumor microenvironment (TME) may allow patient stratification. For instance, lymphocyte-monocyte ratio (LMR), a prognostic factor and a predictor survival, could be modified with CCR2 inhibitors (PF04136309 or CCX872) or with CCL2 inhibitors (CNTO888), preventing the recruitment of circulating Ly6Chi monocytes into tumors. To limit the conversion of tissue-resident macrophages (i.e., alveolar macrophages AMs and interstitial macrophages IMs) into TAMs, blocking antibodies anti-CSF-1R (IMC-CS4 or AMG820) and tyrosine kinase inhibitors (PLX3397, BLZ945 or JNJ-40346527) are used. Cancer cells express CD47 on their surface, known to be a “don’t eat me” signal and recognized by SIRP1α expressed on macrophages, which triggers a cascade of events that inhibit phagocytosis: anti-CD47 (Hu5F9-G4 or CC90002) or competitive recombinant SIRP1αFC (TTI-621 or ALX148) are developed as a way to reeducate TAMs for eliminating cancer cells. As for T-cells, TAMs also express the immune checkpoint receptor PD-1, inducing immune tolerance and TAMs PD-1 expression reduced the phagocytic potency against tumor cells. Immunotherapy with the use of αPD-1 not only targets PD-1/PD-L1 pathway on T-cells but is efficient to reactivate phagocytic potency of macrophages. However, TAMs could limit anti-PD-1 therapeutic benefits by stealing and capturing αPD-1 antibody from the CD8+ T-cells via FcγRIIb/III receptors unless if αFcγRs antibodies are administrated before. Another way to reeducate TAMs is to convert M2-like macrophages to an antitumor phenotype in targeting MARCO (αMarco Ab) or in inhibiting histone deacetylase (TMP195) to reprogram macrophage-dependent T-cell immune responses. Rebastinib reduced cancer cell metastasis by inhibiting a specific Tie2+ TAMs population implicated in the angiogenic switch.
